A mathematical model

Component NatP
  values: NatP = 500 molecules
  d(NatP)/dtime = v1 + v3 - v2
Component MisP
  values: MisP = 0 molecules
  d(MisP)/dtime = v2 + v5 + v23 - (v3 + v4 + 2 * v39 + v40 + v49 + v50 + v51 + v52 + v53 + v54 + v55 + v56)
Component Ub
  values: Ub = 500 molecules
  d(Ub)/dtime = v16 + v17 + v18 + v19 + v20 + v21 + v22 + v23 + v29 + v30 + v31 + v32 + v33 + 4 * v34 + 5 * v35 + 6 * v36 + 7 * v37 + 8 * v38 - v6
Component E1
  values: E1 = 100 molecules
  d(E1)/dtime = v7 - v6
Component E2
  values: E2 = 100 molecules
  d(E2)/dtime = v8 + v9 + v10 + v11 + v12 + v13 + v14 + v15 - v7
Component E3
  values: E3 = 100 molecules
  d(E3)/dtime = v5 + v8 - v4
Component DUB
  values: DUB = 200 molecules
  d(DUB)/dtime = v16 + v17 + v18 + v19 + v20 + v21 + v22 + v23 + v29 + v30 + v31 + v32 + v33 - (v16 + v17 + v18 + v19 + v20 + v21 + v22 + v23 + v29 + v30 + v31 + v32 + v33)
Component Proteasome
  values: Proteasome = 100 molecules
  d(Proteasome)/dtime = v29 + v34 + v35 + v36 + v37 + v38 - (v24 + v25 + v26 + v27 + v28 + v94)
Component ROS
  values: ROS = 10 molecules
  d(ROS)/dtime = v2 - v2
Component E1_Ub
  values: E1_Ub = 0 molecules
  d(E1_Ub)/dtime = v6 - v7
Component E2_Ub
  values: E2_Ub = 0 molecules
  d(E2_Ub)/dtime = v7 - v8 - v9 - v10 - v11 - v12 - v13 - v14 - v15
Component E3_MisP
  values: E3_MisP = 0 molecules
  d(E3_MisP)/dtime = v4 - v5 - v8
Component MisP_Ub
  values: MisP_Ub = 0 molecules
  d(MisP_Ub)/dtime = v8 + v22 - (v9 + v23 + 2 * v41 + v49 + v57 + v65 + v66 + v67 + v68 + v69 + v70 + v71)
Component MisP_Ub2
  values: MisP_Ub2 = 0 molecules
  d(MisP_Ub2)/dtime = v9 + v21 - (v10 + v22 + 2 * v42 + v50 + v58 + v65 + v72 + v73 + v74 + v75 + v76 + v77)
Component MisP_Ub3
  values: MisP_Ub3 = 0 molecules
  d(MisP_Ub3)/dtime = v10 + v20 + v29 - (v11 + v21 + 2 * v43 + v51 + v59 + v66 + v72 + v78 + v79 + v80 + v81 + v82)
Component MisP_Ub4
  values: MisP_Ub4 = 0 molecules
  d(MisP_Ub4)/dtime = v11 + v19 - (v12 + v20 + v24 + 2 * v44 + v52 + v60 + v67 + v73 + v78 + v83 + v84 + v85 + v86)
Component MisP_Ub5
  values: MisP_Ub5 = 0 molecules
  d(MisP_Ub5)/dtime = v12 + v18 - (v13 + v19 + v25 + 2 * v45 + v53 + v61 + v68 + v74 + v79 + v83 + v87 + v88 + v89)
Component MisP_Ub6
  values: MisP_Ub6 = 0 molecules
  d(MisP_Ub6)/dtime = v13 + v17 - (v14 + v18 + v26 + 2 * v46 + v54 + v62 + v69 + v75 + v80 + v84 + v87 + v90 + v91)
Component MisP_Ub7
  values: MisP_Ub7 = 0 molecules
  d(MisP_Ub7)/dtime = v14 + v16 - (v15 + v17 + v27 + 2 * v47 + v55 + v63 + v70 + v76 + v81 + v85 + v88 + v90 + v92)
Component MisP_Ub8
  values: MisP_Ub8 = 0 molecules
  d(MisP_Ub8)/dtime = v15 - (v16 + v28 + 2 * v48 + v56 + v64 + v71 + v77 + v82 + v86 + v89 + v91 + v92)
Component MisP_Ub4_Proteasome
  values: MisP_Ub4_Proteasome = 0 molecules
  d(MisP_Ub4_Proteasome)/dtime = v24 + v30 - (v29 + v34)
Component MisP_Ub5_Proteasome
  values: MisP_Ub5_Proteasome = 0 molecules
  d(MisP_Ub5_Proteasome)/dtime = v25 + v31 - (v30 + v35)
Component MisP_Ub6_Proteasome
  values: MisP_Ub6_Proteasome = 0 molecules
  d(MisP_Ub6_Proteasome)/dtime = v26 + v32 - (v31 + v36)
Component MisP_Ub7_Proteasome
  values: MisP_Ub7_Proteasome = 0 molecules
  d(MisP_Ub7_Proteasome)/dtime = v27 + v33 - (v32 + v37)
Component MisP_Ub8_Proteasome
  values: MisP_Ub8_Proteasome = 0 molecules
  d(MisP_Ub8_Proteasome)/dtime = v28 - (v33 + v38)
Component ATP
  values: ATP = 10000 molecules
  d(ATP)/dtime = 0
Component ADP
  values: ADP = 1000 molecules
  d(ADP)/dtime = 0
Component AMP
  values: AMP = 1000 molecules
  d(AMP)/dtime = 0
Component degUb4
  values: degUb4 = 0 molecules
  d(degUb4)/dtime = v34
Component degUb5
  values: degUb5 = 0 molecules
  d(degUb5)/dtime = v35
Component degUb6
  values: degUb6 = 0 molecules
  d(degUb6)/dtime = v36
Component degUb7
  values: degUb7 = 0 molecules
  d(degUb7)/dtime = v37
Component degUb8
  values: degUb8 = 0 molecules
  d(degUb8)/dtime = v38
Component MisP_total
  values: MisP_total = 0 molecules
  d(MisP_total)/dtime = v2
Component NatP_refolded
  values: NatP_refolded = 0 molecules
  d(NatP_refolded)/dtime = v3
Component AggP
  values: AggP = 0 molecules
  d(AggP)/dtime = v39 + 2 * v40 + v41 + v42 + v43 + v44 + v45 + v46 + v47 + v48 + v49 + v50 + v51 + v52 + v53 + v54 + v55 + v56 + 2 * v57 + 2 * v58 + 2 * v59 + 2 * v60 + 2 * v61 + 2 * v62 + 2 * v63 + 2 * v64 + v65 + v66 + v67 + v68 + v69 + v70 + v71 + v72 + v73 + v74 + v75 + v76 + v77 + v78 + v79 + v80 + v81 + v82 + v83 + v84 + v85 + v86 + v87 + v88 + v89 + v90 + v91 + v92 - (v40 + v57 + v58 + v59 + v60 + v61 + v62 + v63 + v64 + v93 + v94)
Component SeqAggP
  values: SeqAggP = 0 molecules
  d(SeqAggP)/dtime = v93
Component AggP_Proteasome
  values: AggP_Proteasome = 0 molecules
  d(AggP_Proteasome)/dtime = v94
Component v1
  v1 = k1
Component v2
  v2 = k2 * NatP * ROS
Component v3
  v3 = k3 * MisP
Component v4
  v4 = k61 * E3 * MisP
Component v5
  v5 = k61r * E3_MisP
Component v6
  v6 = k62 * E1 * Ub * ATP / (5000 + ATP)
Component v7
  v7 = k63 * E2 * E1_Ub
Component v8
  v8 = k64 * E2_Ub * E3_MisP
Component v9
  v9 = k65 * E2_Ub * MisP_Ub
Component v10
  v10 = k65 * E2_Ub * MisP_Ub2
Component v11
  v11 = k65 * E2_Ub * MisP_Ub3
Component v12
  v12 = k65 * E2_Ub * MisP_Ub4
Component v13
  v13 = k65 * E2_Ub * MisP_Ub5
Component v14
  v14 = k65 * E2_Ub * MisP_Ub6
Component v15
  v15 = k65 * E2_Ub * MisP_Ub7
Component v16
  v16 = k66 * DUB * MisP_Ub8
Component v17
  v17 = k66 * DUB * MisP_Ub7
Component v18
  v18 = k66 * DUB * MisP_Ub6
Component v19
  v19 = k66 * DUB * MisP_Ub5
Component v20
  v20 = k66 * DUB * MisP_Ub4
Component v21
  v21 = k66 * DUB * MisP_Ub3
Component v22
  v22 = k66 * DUB * MisP_Ub2
Component v23
  v23 = k66 * DUB * MisP_Ub
Component v24
  v24 = k67 * MisP_Ub4 * Proteasome
Component v25
  v25 = k67 * MisP_Ub5 * Proteasome
Component v26
  v26 = k67 * MisP_Ub6 * Proteasome
Component v27
  v27 = k67 * MisP_Ub7 * Proteasome
Component v28
  v28 = k67 * MisP_Ub8 * Proteasome
Component v29
  v29 = k68 * DUB * MisP_Ub4_Proteasome
Component v30
  v30 = k68 * DUB * MisP_Ub5_Proteasome
Component v31
  v31 = k68 * DUB * MisP_Ub6_Proteasome
Component v32
  v32 = k68 * DUB * MisP_Ub7_Proteasome
Component v33
  v33 = k68 * DUB * MisP_Ub8_Proteasome
Component v34
  v34 = k69 * MisP_Ub4_Proteasome * ATP / (5000 + ATP)
Component v35
  v35 = k69 * MisP_Ub5_Proteasome * ATP / (5000 + ATP)
Component v36
  v36 = k69 * MisP_Ub6_Proteasome * ATP / (5000 + ATP)
Component v37
  v37 = k69 * MisP_Ub7_Proteasome * ATP / (5000 + ATP)
Component v38
  v38 = k69 * MisP_Ub8_Proteasome * ATP / (5000 + ATP)
Component v39
  v39 = k71 * MisP * (MisP - 1) / 2
Component v40
  v40 = k71 * MisP * AggP
Component v41
  v41 = k72 * MisP_Ub * (MisP_Ub - 1) / 2
Component v42
  v42 = k72 * MisP_Ub2 * (MisP_Ub2 - 1) / 2
Component v43
  v43 = k72 * MisP_Ub3 * (MisP_Ub3 - 1) / 2
Component v44
  v44 = k72 * MisP_Ub4 * (MisP_Ub4 - 1) / 2
Component v45
  v45 = k72 * MisP_Ub5 * (MisP_Ub5 - 1) / 2
Component v46
  v46 = k72 * MisP_Ub6 * (MisP_Ub6 - 1) / 2
Component v47
  v47 = k72 * MisP_Ub7 * (MisP_Ub7 - 1) / 2
Component v48
  v48 = k72 * MisP_Ub8 * (MisP_Ub8 - 1) / 2
Component v49
  v49 = k72 * MisP * MisP_Ub
Component v50
  v50 = k72 * MisP * MisP_Ub2
Component v51
  v51 = k72 * MisP * MisP_Ub3
Component v52
  v52 = k72 * MisP * MisP_Ub4
Component v53
  v53 = k72 * MisP * MisP_Ub5
Component v54
  v54 = k72 * MisP * MisP_Ub6
Component v55
  v55 = k72 * MisP * MisP_Ub7
Component v56
  v56 = k72 * MisP * MisP_Ub8
Component v57
  v57 = k72 * AggP * MisP_Ub
Component v58
  v58 = k72 * AggP * MisP_Ub2
Component v59
  v59 = k72 * AggP * MisP_Ub3
Component v60
  v60 = k72 * AggP * MisP_Ub4
Component v61
  v61 = k72 * AggP * MisP_Ub5
Component v62
  v62 = k72 * AggP * MisP_Ub6
Component v63
  v63 = k72 * AggP * MisP_Ub7
Component v64
  v64 = k72 * AggP * MisP_Ub8
Component v65
  v65 = k72 * MisP_Ub * MisP_Ub2
Component v66
  v66 = k72 * MisP_Ub * MisP_Ub3
Component v67
  v67 = k72 * MisP_Ub * MisP_Ub4
Component v68
  v68 = k72 * MisP_Ub * MisP_Ub5
Component v69
  v69 = k72 * MisP_Ub * MisP_Ub6
Component v70
  v70 = k72 * MisP_Ub * MisP_Ub7
Component v71
  v71 = k72 * MisP_Ub * MisP_Ub8
Component v72
  v72 = k72 * MisP_Ub2 * MisP_Ub3
Component v73
  v73 = k72 * MisP_Ub2 * MisP_Ub4
Component v74
  v74 = k72 * MisP_Ub2 * MisP_Ub5
Component v75
  v75 = k72 * MisP_Ub2 * MisP_Ub6
Component v76
  v76 = k72 * MisP_Ub2 * MisP_Ub7
Component v77
  v77 = k72 * MisP_Ub2 * MisP_Ub8
Component v78
  v78 = k72 * MisP_Ub3 * MisP_Ub4
Component v79
  v79 = k72 * MisP_Ub3 * MisP_Ub5
Component v80
  v80 = k72 * MisP_Ub3 * MisP_Ub6
Component v81
  v81 = k72 * MisP_Ub3 * MisP_Ub7
Component v82
  v82 = k72 * MisP_Ub3 * MisP_Ub8
Component v83
  v83 = k72 * MisP_Ub4 * MisP_Ub5
Component v84
  v84 = k72 * MisP_Ub4 * MisP_Ub6
Component v85
  v85 = k72 * MisP_Ub4 * MisP_Ub7
Component v86
  v86 = k72 * MisP_Ub4 * MisP_Ub8
Component v87
  v87 = k72 * MisP_Ub5 * MisP_Ub6
Component v88
  v88 = k72 * MisP_Ub5 * MisP_Ub7
Component v89
  v89 = k72 * MisP_Ub5 * MisP_Ub8
Component v90
  v90 = k72 * MisP_Ub6 * MisP_Ub7
Component v91
  v91 = k72 * MisP_Ub6 * MisP_Ub8
Component v92
  v92 = k72 * MisP_Ub7 * MisP_Ub8
Component v93
  v93 = k73 * AggP
Component v94
  v94 = k74 * AggP * Proteasome
Component kinetic_parameters
  values: k1 = 0.01 flux, k2 = 2e-06 second order rate constant, k3 = 4e-06 first order rate constant, k61 = 1.7e-05 second order rate constant, k61r = 0.0002 first order rate constant, k62 = 0.0002 second order rate constant, k63 = 0.001 second order rate constant, k64 = 0.001 second order rate constant, k65 = 0.001 second order rate constant, k66 = 1e-05 second order rate constant, k67 = 1e-05 second order rate constant, k68 = 1e-05 second order rate constant, k69 = 0 first order rate constant, k71 = 1e-08 second order rate constant, k72 = 1e-08 second order rate constant, k73 = 0.001 first order rate constant, k74 = 1e-05 second order rate constant

This is An in-silico model of the ubiquitin-proteasome system thatincorporates normal homeostasis and age-related decline (CellML model, repository ModelEngineering/ExplorerSB).

Publication: PMID 17408507

This CellML version of the model has been checked in COR and OpenCell and the model runs to reproduce the results as shown in figure 3 of the published paper (ie. k69=0). The units have been checked and are consistent. This CellML description is deterministic, unlike the stochastic model created and preferred by the authors. Time courses produced are therefore similar to, but not exactly the same as the figures in the paper; the graphs produced by this CellML description have smooth curves since random fluctuations of the intracellular preocesses are not taken into account.
ABSTRACT: The ubiquitin-proteasome system is responsible for homeostatic degradation of intact protein substrates as well as the elimination of damaged or misfolded proteins that might otherwise aggregate. During ageing there is a decline in proteasome activity and an increase in aggregated proteins. Many neurodegenerative diseases are characterised by the presence of distinctive ubiquitin-positive inclusion bodies in affected regions of the brain. These inclusions consist of insoluble, unfolded, ubiquitinated polypeptides that fail to be targeted and degraded by the proteasome. We are using a systems biology approach to try and determine the primary event in the decline in proteolytic capacity with age and whether there is in fact a vicious cycle of inhibition, with accumulating aggregates further inhibiting proteolysis, prompting accumulation of aggregates and so on.The model can be used to predict the effects of different experimental procedures such as inhibition of the proteasome or shutting down the enzyme cascade responsible for ubiquitin conjugation. The model output shows good agreement with experimental data under a number of different conditions. However, our model predicts that monomeric ubiquitin pools are always depleted under conditions of proteasome inhibition, whereas experimental data show that monomeric pools were depleted in IMR-90 cells but not in ts20 cells, suggesting that cell lines vary in their ability to replenish ubiquitin pools and there is the need to incorporate ubiquitin turnover into the model. Sensitivity analysis of the model revealed which parameters have an important effect on protein turnover and aggregation kinetics.
The original paper reference is cited below:
An in silico model of the ubiquitin-proteasome system that incorporates normal homeostasis and age-related decline, Carole J. Proctor, Maria Tsirigotis and Douglas A. Gray, 2007,BMC Systems Biology, 1:17. PubMed ID: 17408507